ALKBH3: innate immunity interactions
Curated in InnateDB. Organism: Homo sapiens.

Phosphorylation of ALKBH3 by SRPK1 (phosphorylation reaction; SRPK1 as enzyme, ALKBH3 as enzyme target). protein kinase assay, PMID 23602568